Regulator: NIF3L1 (NGG1 interacting factor 3 like 1)
Species: Homo sapiens
Database: CollecTRI2
Regulator class: candidate transcription cofactor
Content: signed links from curated resources and from text mining of abstracts (ExTRI2); counts in brackets are statements of an increase or a decrease

Activated targets (1):
- ASCL1 (achaete-scute family bHLH transcription factor 1): ExTRI2; PMID 12522100

Repressed targets (1):
- POU5F1 (POU class 5 homeobox 1): ExTRI2; PMID 12522100
